Possible Homo sapiens genes, matched automatically to the figure's text: ACLY, IL6, FAS, TG, HMGCR
Possible Mus musculus genes, matched automatically to the figure's text: Acly, Acc, Il6, Fas, Tg, Hmgcr

Caption: Schematic diagram for the functional mechanism of Aster glehni extract. Amelioration of nonalcoholic fatty liver by Aster glehni is mainly accomplished with catabolic activation such as the sequential regulation of PPARδ/adiponectin→P-AMPK→PGC-1α→SDH, also it is done by other pathway of P-AMPK→P-ACC which inhibits fatty acid synthesis. Aster glehni additionally lowers triglyceride accumulation in liver by inhibiting P-ACLY, also its anti-TG accumulation effect is done through the regulation of TNFα and SOD by P-AMPK. In addition, the extract may prevent obesity via PPARδ/adiponectin→P-AMPK→PGC pathway. Meaning of symbols: arrow means activation, up and horizontal line means inhibition, and × means blocking. Photograph of Aster glehni was quoted from Korea Rural Development Administration Genebank information center (PCV0039).
Paper: Caffeoylquinic Acid-Rich Extract of Aster glehni F. Schmidt Ameliorates Nonalcoholic Fatty Liver through the Regulation of PPARδ and Adiponectin in ApoE KO Mice. Yong-Jik Lee, et al. PPAR Res. 2017;2017:3912567. PMC5672637, F10
Pathway figure: Schematic diagram for the functional mechanism of Aster glehni extract
